(R)-pantothenate biosynthesis in Methylorubrum extorquens (strain PA1) (Methylobacterium extorquens)

Class: Cofactor biosynthesis

Sub-pathway: (R)-pantoate from 3-methyl-2-oxobutanoate
Step 1 of 2: 3-methyl-2-oxobutanoate hydroxymethyltransferase, gene panB (Mext_1772), UniProt A9W3L5, EC 2.1.2.11
  (6R)-5,10-methylene-5,6,7,8-tetrahydrofolate + 3-methyl-2-oxobutanoate + H2O = 2-dehydropantoate + (6S)-5,6,7,8-tetrahydrofolate [RHEA:11824]
  Cofactors: Mg(2+)
  Location: Cytoplasm
  Function: Catalyzes the reversible reaction in which hydroxymethyl group from 5,10-methylenetetrahydrofolate is transferred onto alpha-ketoisovalerate to form ketopantoate.
  Evidence for the pathway: by sequence model
